Organism: Homo sapiens
Source: DisGeNet, disease

Members (4):
- EYA1, SIX1, SIX5, TFAP2A

Category: Branchio-Oto-Renal Syndrome